# Zidovudine type antiviral
KEGG drug group DG03346

## Class
* Antiviral
* DG01890  Nucleoside reverse transcriptase inhibitor (NRTI)

## Members
* D00413  Zidovudine (JP19/USP/INN)  <JP/US>
* D00445  Stavudine (USAN/INN); Sanilvudine (JAN)
* D00353  Lamivudine (JAN/USP/INN)  <JP/US>
* D06675  Telbivudine (USAN/INN)
* D03537  Clevudine (USAN)
* D07249  Brivudine (INN)
* D07507  Zidovudine and lamivudine  <JP/US>
* D01734  Sorivudine (JAN/USAN/INN)
* D02830  Alovudine (USAN/INN)
* D07899  Epervudine (INN)
* D10550  Censavudine (USAN)
